# Hr39, Hormone receptor-like in 39 (Drosophila melanogaster)

Lipid-related gene in the LIPID MAPS Proteome Database (LMP009062). Gene ID 35398. UniProt Q05192.

Synonyms: betaFTZ-E1; CG8676; dFTZ-F1beta; DHR30; DHR39; DHR39/Ftz-F1beta; Dmel\CG8676; EP(2)2490; fs(2)04443; fs(2)neo8; FTZ-F1B; ftz-f1beta; ftz-F1beta; FTZ-F1beta; HR39; i70; NR5B1
Alternate names: CG8676-PA; CG8676-PB; CG8676-PC; CG8676-PD; Hr39-PA; Hr39-PB; Hr39-PC; Hr39-PD; NR5A-class nuclear hormone receptor; fs(2)04443; fs(2)neo8; hormone receptor-like in 39
Map Location: 39C-60
Function: Acts as a cofactor to fushi tarazu (ftz). Facilitates the binding of ftz to DNA. Binds the sequence element 5'- YCYYGGYCR-3' in the zebra element of ftz. Probably also functions as a receptor for a yet unknown ligand. {ECO:0000269 PubMed:8164672, ECO:0000269 PubMed:8382937, ECO:0000269 PubMed:8479913}.
Similarity: Belongs to the nuclear hormone receptor family. NR5 subfamily. {ECO:0000305}.
Similarity: Contains 1 nuclear receptor DNA-binding domain. {ECO:0000255 PROSITE-ProRule:PRU00407}.
Subcellular Location: Nucleus.
Subunit: Monomer; forms a complex with ftz. {ECO:0000250}.
Tissue Specificity: Expressed throughout the blastodermal layer in early embryos. At later stages, strong expression is observed in the brain, ventral cord and hindgut. {ECO:0000269 PubMed:8382937, ECO:0000269 PubMed:8479913}.
Reactome pathways: Gene Expression; Generic Transcription Pathway; Nuclear Receptor transcription pathway
GO function: ligand-activated sequence-specific DNA binding RNA polymerase II transcription factor activity (IDA); RNA polymerase II core promoter proximal region sequence-specific DNA binding (IDA); steroid hormone receptor activity (IEA); zinc ion binding (IEA)
GO process: female meiosis chromosome segregation (IMP); intracellular receptor signaling pathway (IDA); male courtship behavior, veined wing generated song production (IMP); regulation of gene silencing (IMP); spermathecum morphogenesis (IMP)
GO component: nucleus (IDA)
Domains: Nuclear hormone receptor, ligand-binding; Nuclear hormone receptor, ligand-binding, core; Steroid hormone receptor; Zinc finger, NHR/GATA-type; Zinc finger, nuclear hormone receptor-type